Relations of Homo sapiens HNRNPCL4 in Comparative Toxicogenomics Database, through Pathway Commons

HNRNPCL4 is affected by 2-palmitoylglycerol [PMID 37199045]; cadmium atom [PMID 35301059].